MNXR148951: 3-oxoacyl-[acyl-carrier-protein] synthase

Reaction: CO2 + O-(S-3-oxotetradecanoylpantetheine-4'-phosphoryl)-L-serine residue + a soluble [acyl-carrier protein] = H(+) + dodecanoyl-pantetheine-4-phosphoryl-serine residue + a malonyl-[acp]
Mass and charge balanced.
Compounds:
- CO2 (MNXM13; chebi:16526), CO2, charge 0, SMILES O=C=O
- O-(S-3-oxotetradecanoylpantetheine-4'-phosphoryl)-L-serine residue (MNXM728613; chebi:78473), C28H49N3O10PS*2, charge -1, SMILES [*]N[C@@H](COP(=O)([O-])OCC(C)(C)[C@@H](O)C(=O)NCCC(=O)NCCSC(=O)CC(=O)CCCCCCCCCCC)C([*])=O
- a soluble [acyl-carrier protein] (MNXM740695; metacycM:ACP), C14H25N3O8PS*2, charge -1, SMILES [*]N[C@@H](COP(=O)([O-])OCC(C)(C)[C@@H](O)C(=O)NCCC(=O)NCCS)C([*])=O
- H(+) (MNXM1; mnx:PROTON), H, charge 1, SMILES [H+]
- dodecanoyl-pantetheine-4-phosphoryl-serine residue (MNXM726233; chebi:65264), C26H47N3O9PS*2, charge -1, SMILES [*]N[C@@H](COP(=O)([O-])OCC(C)(C)[C@@H](O)C(=O)NCCC(=O)NCCSC(=O)CCCCCCCCCCC)C([*])=O
- a malonyl-[acp] (MNXM731939; metacycM:MALONYL-ACP), C17H26N3O11PS*2, charge -2, SMILES [*]N[C@@H](COP(=O)([O-])OCC(C)(C)[C@@H](O)C(=O)NCCC(=O)NCCSC(=O)CC(=O)[O-])C([*])=O
EC numbers: 2.3.1.179 (beta-ketoacyl-[acyl-carrier-protein] synthase II); 2.3.1.41 (beta-ketoacyl-[acyl-carrier-protein] synthase I)

The same reaction in each source database:
- MetaCyc RXN-9535 (3-oxoacyl-[acyl-carrier-protein] synthase; acyl-[acyl-carrier protein]:malonyl-[acyl-carrier protein] C-acyltransferase (decarboxylating); acyl-[acyl-carrier-protein]:malonyl-[acyl-carrier-protein] C-acyltransferase (decarboxylating); beta-ketoacyl acyl carrier protein synthase; beta-ketoacyl-ACP synthase I; beta-ketoacyl-[acyl carrier protein] synthase; beta-ketoacyl-acyl carrier protein synthetase; condensing enzyme): a dodecanoyl-[acp] + a malonyl-[acp] + H+ => a 3-oxotetradecanoyl-[acp] + CO2 + a soluble [acyl-carrier protein]
